Proinflammatory properties of plasmacytoid dendritic cells (pDCs)
Plasmacytoid dendritic cells: development, functions, and role in atherosclerotic inflammation. Dimitry A. Chistiakov, et al. Front Physiol. 2014;5:279. PMC4110479, F2

Proinflammatory properties of plasmacytoid dendritic cells (pDCs). pDCs are capable to sense a variety of pathogen-associated molecular patterns (PAMPs) such as viral and bacterial peptides, peptidoglycans, lipopolysaccharides (LPS), RNA, and DNA through a range of pattern recognition receptors (PRRs) including Toll-like receptors (TLRs), double strand RNA-sensing receptor helicases (PRK, RIG-1, MDA5, and LGP2), and cytoplasmic receptors recognizing viral RNA and DNA (LRRFIPI, cGAS, DAI, DDX, and DNA polymerase III) or peptides (NOD1 and NOD2). TLR3, TLR7, TLR8, and TLR9 recognize pathogen-associated molecules in intracellular exosomes. PAMP-induced activation of PRRs leads to the activation of interferon-regulating factors IRF-3 and IRF-7 and transcription factor NF-κB that drive transcription of Type I interferon (IFN) genes such as IFN-α and IFN-β. In response to infection, pDCs secrete large amounts of IFN-α and IFN-β that display a variety of stimulatory activities on innate and adaptive immunity through activation of phagocytic and cytotoxic activities of macrophages, antigen-presenting function of conventional DCs (cDCs) and production of proinflammatory cytokines (interleukin(IL)-12, tumor necrosis factor (TNF)-α, and IFN-γ. IFN-I-induced up-regulation of IFN-γ production by natural killer (NK) cells and T cells is of great value since IFN-γ is a potent antiviral agent. IFN-I also inhibit virus replication and invasion and arrest bacterial proliferation. IFN-I is able to induce a positive feedback autocrine response through binding to the IFN-α/β receptor (IFNAR) on the surface of pDCs. The activation of the IFNAR leads to the recruitment of IRF9 that forms a heterotrimeric transcription complex IGGF3 (IFN-stimulated gene factor) capable to recognize specific regulatory motifs called interferon-stimulated response elements (ISRE) in the promoter regions of IFN-I-inducible target genes. As a result, many genes are expressed including PRRS, chemokines, caspases, inflammasome (cryopyrin, Nlrp3), and apoptotic cell surface death receptor Fas. Caspase-1 and caspase-11 are required for the activation of inflammasome components and IL-1β. Release of IL-1β and inflammasome induce death of infected cells through the pypoptotic mechanism and activates inflammatory response. pDCs also secrete IL-6 and TNF-α that activate cDCs and stimulate B cell differentiation to antibody-producing cells. pDCs could display cytotoxic properties in an IL-3-dependent manner. IL-3 produced by activated T cells could activate signaling pathway mediated by signal transducers and activator of transcription (STAT)3 and STAT5 and induce expression of granzyme B (GZMB), whose release causes death of infected host cells.

Possible Homo sapiens genes, matched automatically to the figure's text: IL1B, TLR4, TLR8, TLR7, TLR3, TLR9, TBK1, NOD1, NOD2, STAT3, SRC, GZMB, IRF3, IRF7, JAK1, TYK2
Possible Mus musculus genes, matched automatically to the figure's text: Tlr8, Tlr7, Tlr3, Tlr9, Tbk1, Nod1, Nod2, Stat3, Src, Gzmb, Irf3, Irf7, Jak1, Irf9, Tyk2, Ifna
